Reaction: 7(1)-hydroxychlorophyll a + O2 + NADPH = Chlorophyll b + NADP(+)
Not balanced or not checked.

The same reaction in each source database:
- ModelSEED: NADP + Chlorophyll b = NADPH + O2 + 7(1)-Hydroxychlorophyll a

Names: RXN-7678; reac_963

Source identifiers: ModelSEED rxn30917
MetaNetX MNXR179500
